Pmp2 (MGI:MGI:102667)
Organism: Mus musculus
Type: Gene Ontology causal activity model

Annotated activities:
- Pmp2 acts causally upstream of or within membrane organization (occurs in brain) [direct assay: PMID 20334434]